One subsystem of OptFlux repository model iCyc792, a genome-scale metabolic model of an organism that the file does not name: 1 reaction and 2 genes.
The model file names no subsystems; reactions are grouped by the subsystem or pathway that their identifiers have in BiGG, VMH, KEGG or MetaCyc, so a group may be only a fragment of its pathway.

1. Estrone 3-sulfate sulfohydrolase, EC 3.1.6.1
   H2O + Estrone 3-sulfate => H+ + Sulfate + Estrone  (cytosol)
   Genes: PCC7424_1202 or PCC7424_3832

Genes: PCC7424_1202, PCC7424_3832

Subsystem: Steroid hormone biosynthesis